Curated chemical-gene interactions, Comparative Toxicogenomics Database
Organism: Rattus norvegicus

The compound results in increased expression of mRNA:
- Comt, Maob (PMID 15964593)
- Fos, Rgs2 (PMID 11516571)
- Calm2 (PMID 19289156)
- Fads2 (PMID 21458237)
- Homer1 (PMID 20147574)
- Map2 (PMID 15079866)
- Sod1 (PMID 12111809)

The compound results in decreased expression of protein:
- Camk2a, Camk4, Camkk1, Camkk2 (PMID 19289156)
- Egr1, Egr2 (PMID 17028028)
- Ppp3ca (PMID 16033416)

The compound results in increased expression of protein:
- Ctnnb1, Dvl3, Gsk3a, Gsk3b (PMID 16144542)
- Nrg1 (PMID 26961615)
- Th (PMID 17028028)

The compound results in decreased expression of mRNA:
- Bdnf (PMID 12393228)
- Ngfr (PMID 12111809)
- Ppp3ca (PMID 16033416)

The compound binds to protein:
- Drd2, Htr2a (PMID 12191584)

The compound results in increased secretion of protein:
- Prl (PMID 1380082)
- S100b (PMID 18421423)

The compound results in increased phosphorylation of protein:
- Erbb2 (PMID 26961615)

Interactions in context:
- ABCB1A protein results in increased export of the compound (PMID 16118767)
- Cyclosporine inhibits the reaction [ABCB1A protein results in increased export of the compound] (PMID 16118767)
- the compound inhibits the reaction [Rotenone results in decreased expression of BDNF mRNA] (PMID 17442543)
- DRD2 protein affects the reaction [the compound results in increased expression of CTNNB1 protein] (PMID 16144542)
- DRD2 protein affects the reaction [the compound results in increased expression of DVL3 protein] (PMID 16144542)
- DRD2 protein affects the reaction [the compound results in increased expression of GSK3A protein] (PMID 16144542)
- DRD2 protein affects the reaction [the compound results in increased expression of GSK3B protein] (PMID 16144542)
- the compound binds to and results in decreased activity of DRD2 protein (PMID 1380082, 16033416)
- [the compound binds to and results in decreased activity of DRD2 protein] which results in increased expression of PPP3CA protein (PMID 16033416)
- the compound inhibits the reaction [Apomorphine binds to and results in increased activity of DRD2 protein] (PMID 7520908)
- the compound promotes the reaction [Dopamine binds to DRD2 protein] (PMID 15716360)
- the compound results in increased expression of and results in increased phosphorylation of ERBB4 protein (PMID 26961615)
- [the compound results in increased expression of FADS2 mRNA] which results in increased abundance of Fatty Acids, Unsaturated (PMID 21458237)
- the compound promotes the reaction [Rotenone results in increased expression of FOS mRNA] (PMID 17442543)
- Acetylcysteine inhibits the reaction [the compound results in increased expression of and results in increased secretion of GGT1 protein] (PMID 27387968)
- coenzyme Q10 inhibits the reaction [the compound results in increased expression of and results in increased secretion of GGT1 protein] (PMID 27387968)
- the compound results in increased expression of and results in increased secretion of GGT1 protein (PMID 27387968)
- Acetylcysteine inhibits the reaction [the compound results in increased expression of and results in increased secretion of GOT1 protein] (PMID 27387968)
- coenzyme Q10 inhibits the reaction [the compound results in increased expression of and results in increased secretion of GOT1 protein] (PMID 27387968)
- the compound results in increased expression of and results in increased secretion of GOT1 protein (PMID 27387968)
- Acetylcysteine inhibits the reaction [the compound results in increased expression of and results in increased secretion of GPT protein] (PMID 27387968)
- coenzyme Q10 inhibits the reaction [the compound results in increased expression of and results in increased secretion of GPT protein] (PMID 27387968)
- the compound results in increased expression of and results in increased secretion of GPT protein (PMID 27387968)
- HTR1A protein results in increased susceptibility to the compound (PMID 17530476)
- N-(2-(4-(2-methoxyphenyl)-1-piperazinyl)ethyl)-N-(2-pyridinyl)cyclohexanecarboxamide inhibits the reaction [HTR1A protein results in increased susceptibility to the compound] (PMID 17530476)
- the compound binds to and results in decreased activity of HTR2A protein (PMID 16948927)
- the compound inhibits the reaction [Ketanserin binds to HTR2A protein] (PMID 11927170)
- the compound inhibits the reaction [Dopamine results in decreased secretion of PRL protein] (PMID 1380082)
- the compound inhibits the reaction [1-Methyl-4-phenylpyridinium results in increased expression of SOD1 mRNA] (PMID 12752374)
- the compound inhibits the reaction [Haloperidol results in decreased expression of SOD1 protein] (PMID 16564057)
- the compound inhibits the reaction [Rotenone results in decreased expression of STAT3 mRNA] (PMID 17442543)

Effects on cell and tissue processes:
- the compound results in decreased androst-4-ene-3,17-dione biosynthetic process, in Ovary, Theca Cells (PMID 28322891)
- the compound results in decreased ATP biosynthetic process, in Ovary, Theca Cells (PMID 28322891)
- [Fish Oils co-treated with the compound] inhibits the reaction [Hydrogen Peroxide results in increased calcium-mediated signaling], in PC12 Cells (PMID 20574816)
- the compound inhibits the reaction [Hydrogen Peroxide results in increased calcium-mediated signaling], in PC12 Cells (PMID 20574816)
- the compound affects chemical synaptic transmission, in Prefrontal Cortex, Pyramidal Cells (PMID 12619040)
- Acetylcysteine inhibits the reaction [the compound results in increased glutathione catabolic process], in Hepatocytes (PMID 27387968)
- Acetylcysteine inhibits the reaction [the compound results in increased glutathione catabolic process], in Liver (PMID 27387968)
- alpha-Tocopherol inhibits the reaction [the compound results in increased glutathione catabolic process], in Hepatocytes (PMID 27387968)
- Butylated Hydroxytoluene inhibits the reaction [the compound results in increased glutathione catabolic process], in Hepatocytes (PMID 27387968)
- Carnitine inhibits the reaction [the compound results in increased glutathione catabolic process], in Hepatocytes (PMID 27387968)
- Chloroquine inhibits the reaction [the compound results in increased glutathione catabolic process], in Hepatocytes (PMID 27387968)
- coenzyme Q10 inhibits the reaction [the compound results in increased glutathione catabolic process], in Hepatocytes (PMID 27387968)
- coenzyme Q10 inhibits the reaction [the compound results in increased glutathione catabolic process], in Liver (PMID 27387968)
- Fructose inhibits the reaction [the compound results in increased glutathione catabolic process], in Hepatocytes (PMID 27387968)
- Glutamine inhibits the reaction [the compound results in increased glutathione catabolic process], in Hepatocytes (PMID 27387968)
- methylamine inhibits the reaction [the compound results in increased glutathione catabolic process], in Hepatocytes (PMID 27387968)
- the compound results in increased glutathione catabolic process, in Hepatocytes (PMID 27387968)
- Trifluoperazine inhibits the reaction [the compound results in increased glutathione catabolic process], in Hepatocytes (PMID 27387968)
- the compound inhibits the reaction [Serotonin results in increased inhibitory postsynaptic potential], in Olfactory Pathways, Pyramidal Cells (PMID 7513386)
- the compound results in increased lactate biosynthetic process, in Ovary, Theca Cells (PMID 28322891)
- Acetylcysteine inhibits the reaction [the compound results in increased leukocyte migration involved in inflammatory response], in Liver (PMID 27387968)
- coenzyme Q10 inhibits the reaction [the compound results in increased leukocyte migration involved in inflammatory response], in Liver (PMID 27387968)
- the compound results in increased leukocyte migration involved in inflammatory response, in Liver (PMID 27387968)
- [Fish Oils co-treated with the compound] inhibits the reaction [Hydrogen Peroxide results in increased membrane lipid catabolic process], in PC12 Cells (PMID 20574816)
- the compound inhibits the reaction [Hydrogen Peroxide results in increased membrane lipid catabolic process], in PC12 Cells (PMID 20574816)
- Acetylcysteine inhibits the reaction [the compound results in increased mitochondrial depolarization], in Hepatocytes (PMID 27387968)
- alpha-Tocopherol inhibits the reaction [the compound results in increased mitochondrial depolarization], in Hepatocytes (PMID 27387968)
- Butylated Hydroxytoluene inhibits the reaction [the compound results in increased mitochondrial depolarization], in Hepatocytes (PMID 27387968)
- Carnitine inhibits the reaction [the compound results in increased mitochondrial depolarization], in Hepatocytes (PMID 27387968)
- Chloroquine inhibits the reaction [the compound results in increased mitochondrial depolarization], in Hepatocytes (PMID 27387968)
- coenzyme Q10 inhibits the reaction [the compound results in increased mitochondrial depolarization], in Hepatocytes (PMID 27387968)
- Fructose inhibits the reaction [the compound results in increased mitochondrial depolarization], in Hepatocytes (PMID 27387968)
- Glutamine inhibits the reaction [the compound results in increased mitochondrial depolarization], in Hepatocytes (PMID 27387968)
- methylamine inhibits the reaction [the compound results in increased mitochondrial depolarization], in Hepatocytes (PMID 27387968)
- the compound results in increased mitochondrial depolarization, in Hepatocytes (PMID 27387968)
- Trifluoperazine inhibits the reaction [the compound results in increased mitochondrial depolarization], in Hepatocytes (PMID 27387968)
- the compound results in decreased NADH dehydrogenase (ubiquinone) activity, in Ovary, Theca Cells, Mitochondria (PMID 28322891)
- Acetylcysteine inhibits the reaction [the compound results in increased negative regulation of cell growth], in Hepatocytes (PMID 27387968)
- alpha-Tocopherol inhibits the reaction [the compound results in increased negative regulation of cell growth], in Hepatocytes (PMID 27387968)
- Butylated Hydroxytoluene inhibits the reaction [the compound results in increased negative regulation of cell growth], in Hepatocytes (PMID 27387968)
- Carnitine inhibits the reaction [the compound results in increased negative regulation of cell growth], in Hepatocytes (PMID 27387968)
- Chloroquine inhibits the reaction [the compound results in increased negative regulation of cell growth], in Hepatocytes (PMID 27387968)
- coenzyme Q10 inhibits the reaction [the compound results in increased negative regulation of cell growth], in Hepatocytes (PMID 27387968)
- Fructose inhibits the reaction [the compound results in increased negative regulation of cell growth], in Hepatocytes (PMID 27387968)
- Glutamine inhibits the reaction [the compound results in increased negative regulation of cell growth], in Hepatocytes (PMID 27387968)
- methylamine inhibits the reaction [the compound results in increased negative regulation of cell growth], in Hepatocytes (PMID 27387968)
- the compound results in increased negative regulation of cell growth, in Hepatocytes (PMID 27387968)
- Trifluoperazine inhibits the reaction [the compound results in increased negative regulation of cell growth], in Hepatocytes (PMID 27387968)
- the compound results in increased positive regulation of lysosomal membrane permeability, in Hepatocytes (PMID 27387968)
- Acetylcysteine inhibits the reaction [the compound results in increased positive regulation of reactive oxygen species biosynthetic process], in Hepatocytes (PMID 27387968)
- alpha-Tocopherol inhibits the reaction [the compound results in increased positive regulation of reactive oxygen species biosynthetic process], in Hepatocytes (PMID 27387968)
- Butylated Hydroxytoluene inhibits the reaction [the compound results in increased positive regulation of reactive oxygen species biosynthetic process], in Hepatocytes (PMID 27387968)
- Carnitine inhibits the reaction [the compound results in increased positive regulation of reactive oxygen species biosynthetic process], in Hepatocytes (PMID 27387968)
- Chloroquine inhibits the reaction [the compound results in increased positive regulation of reactive oxygen species biosynthetic process], in Hepatocytes (PMID 27387968)
- coenzyme Q10 inhibits the reaction [the compound results in increased positive regulation of reactive oxygen species biosynthetic process], in Hepatocytes (PMID 27387968)
- Fructose inhibits the reaction [the compound results in increased positive regulation of reactive oxygen species biosynthetic process], in Hepatocytes (PMID 27387968)
- Glutamine inhibits the reaction [the compound results in increased positive regulation of reactive oxygen species biosynthetic process], in Hepatocytes (PMID 27387968)
- methylamine inhibits the reaction [the compound results in increased positive regulation of reactive oxygen species biosynthetic process], in Hepatocytes (PMID 27387968)
- the compound results in increased positive regulation of reactive oxygen species biosynthetic process, in Hepatocytes (PMID 27387968)
- Trifluoperazine inhibits the reaction [the compound results in increased positive regulation of reactive oxygen species biosynthetic process], in Hepatocytes (PMID 27387968)
- the compound results in decreased progesterone biosynthetic process, in Ovary, Theca Cells (PMID 28322891)
- the compound inhibits the reaction [Serotonin affects regulation of membrane potential], in Olfactory Pathways, Interneurons (PMID 7513386)
- the compound results in decreased regulation of mitochondrial membrane potential, in Ovary, Theca Cells (PMID 28322891)
- [Fish Oils co-treated with the compound] inhibits the reaction [Hydrogen Peroxide results in increased response to oxidative stress], in PC12 Cells (PMID 20574816)
- the compound inhibits the reaction [Hydrogen Peroxide results in increased response to oxidative stress], in PC12 Cells (PMID 20574816)
- [Clozapine results in decreased xenobiotic metabolic process] which results in decreased hydroxylation of the compound, in Microsomes, Liver (PMID 33957192)
- [Clozapine results in decreased xenobiotic metabolic process] which results in decreased metabolism of and results in increased abundance of the compound, in Blood (PMID 33957192)
- [Clozapine results in decreased xenobiotic metabolic process] which results in decreased metabolism of and results in increased abundance of the compound, in Brain (PMID 33957192)
- [Clozapine results in decreased xenobiotic metabolic process] which results in decreased metabolism of and results in increased abundance of the compound, in Cerebrospinal Fluid (PMID 33957192)
- [Verapamil results in decreased xenobiotic metabolic process] which results in decreased metabolism of and results in increased abundance of the compound, in Brain (PMID 33957192)
- [Verapamil results in decreased xenobiotic metabolic process] which results in decreased metabolism of and results in increased abundance of the compound, in Cerebrospinal Fluid (PMID 33957192)

Compound: Risperidone (MeSH D018967)
